# Gp1ba
Organism: Mus musculus
Protein name: Platelet glycoprotein Ib alpha chain

Ligands in cell-cell communication lists:
- F2 (Prothrombin): listed by Baccin 2020, Cain 2020, ConnectomeDB2025, NicheNet v1, OmniPath ligrecextra, Skelly 2018; inferred from the human pair; predicted; ecm ligand; curators' verdict: not expressed; PMID 11024046, 2933256, 24316004, 12855811, 12855810, 21555542, 17145710
- Vwf (von Willebrand factor): listed by Baccin 2020, Cain 2020, CellTalkDB, ConnectomeDB2025, NicheNet v1, Skelly 2018; inferred from the human pair; ecm ligand; curators' verdict: not expressed; PMID 15381249, 22102188, 12087105, 12183630, 6336654
- Kng1 (Kininogen-1): listed by Cain 2020, ConnectomeDB2025, LIANA mouse consensus, NicheNet v1, OmniPath ligrecextra; inferred from the human pair; predicted; PMID 9269768
- F11 (Coagulation factor XI): listed by Baccin 2020, Cain 2020, OmniPath ligrecextra, Skelly 2018; secreted ligand; curators' verdict: not expressed; PMID 11696542, 19286885
- F12 (Coagulation factor XII): listed by Baccin 2020, Cain 2020, OmniPath ligrecextra, Skelly 2018; secreted ligand; curators' verdict: not expressed; PMID 10801853, 25241761, 16189514, 19286885
- Kng2: listed by Baccin 2020, LIANA mouse consensus; secreted ligand; curators' verdict: not expressed; PMID 9269768
- A0A338P7D0: listed by OmniPath ligrecextra; PMID 9269768
- Ctsg (Cathepsin G): listed by NicheNet v1; predicted
- E9QPU1: listed by OmniPath ligrecextra; stimulation; PMID 2690940, 12087105, 15039442, 12183630, 17145710, 6336654, 7690774, 15665869, 24391089, 19286885
- F9 (Coagulation factor IX): listed by NicheNet v1; predicted
- Itgam (Integrin alpha-M): listed by NicheNet v1; predicted
- Selp (P-selectin): listed by NicheNet v1; predicted